Curated chemical-gene interactions, Comparative Toxicogenomics Database
Organism: Meleagris gallopavo

Effects on cell and tissue processes:
- the compound affects the reaction [sodium arsenite results in decreased adenylate cyclase activity], in Erythrocytes (PMID 1018066)
- the compound inhibits the reaction [Cadmium Chloride results in decreased adenylate cyclase activity], in Erythrocytes (PMID 1018066)

Compound: Dimercaprol (MeSH D004112)
